MNXR118817: cystathionine gamma-lyase

Reaction: 2 L-homocysteine = hydrogen sulfide + H(+) + L-homolanthionine
Mass and charge balanced.
Compounds:
- L-homocysteine (MNXM123; chebi:58199), C4H9NO2S, charge 0, SMILES [NH3+][C@@H](CCS)C(=O)[O-]
- hydrogen sulfide (MNXM1366460; chebi:29919), HS, charge -1, SMILES [H][S-]
- H(+) (MNXM1; mnx:PROTON), H, charge 1, SMILES [H+]
- L-homolanthionine (MNXM2243; chebi:178194), C8H16N2O4S, charge 0, SMILES [NH3+][C@@H](CCSCC[C@H]([NH3+])C(=O)[O-])C(=O)[O-]
EC numbers: 4.4.1.1 (cystathionine gamma-lyase)

The same reaction in each source database:
- MetaCyc RXN-14632: 2 L-homocysteine => hydrogen sulfide + L-homolanthionine
- Rhea 68652: 2 L-homocysteine = L-homolanthionine + hydrogen sulfide + H(+)
- SABIO-RK 13946: 2 L-Homocysteine = Hydrogen sulfide + L-Homolanthionine
- ModelSEED rxn42639: 2 Homocysteine = H+ + H2S + (S,S)-2,2'-diamino-4,4'-sulfanediyldibutyric acid
